Mt2 (MGI:MGI:97172)
Organism: Mus musculus
Type: Gene Ontology causal activity model

Annotated activities:
- Mt2 acts causally upstream of or within intracellular zinc ion homeostasis [PMID 11792622]
- Mt2 acts causally upstream of or within detoxification of copper ion [PMID 8640230]
- Mt2 acts causally upstream of or within response to bacterium [PMID 23012479]
- Mt2 acts causally upstream of or within regulation of cellular response to oxidative stress [PMID 11792622]
- Mt2 has zinc ion binding [PMID 11792622]